(Gal)3 (GalNAc)1 (GlcNAc)3 (S)1
KEGG glycan G05443

[Properties]
* Mass: 1397.3
* Composition: (Gal)3 (GalNAc)1 (GlcNAc)3 (S)1

[Cross-references]
* CCSD
* GlyTouCan: G50840FH
* JCGGDB: JCGG-STR011670
